MNXR154937: (S)-2-Aminobutanoate

Reaction: (2S)-2-aminobutanoate [side 1] = (2S)-2-aminobutanoate [side 2]
Mass and charge balanced. Transport between compartments.

The same reaction in each source database:
- BiGG C02356t ((S)-2-Aminobutanoate): (S)-2-Aminobutanoate [extracellular] = (S)-2-Aminobutanoate [cytosol]
- BiGG EX_C02356_e ((S)-2-Aminobutanoate): (S)-2-Aminobutanoate [model boundary] = (S)-2-Aminobutanoate [extracellular]
- VMH C02356t: (S)-2-Aminobutanoate [cytosol] => (S)-2-Aminobutanoate [extracellular]
